Proposed IAA biosynthetic pathway in plants
Biochemical analyses of indole-3-acetaldoxime-dependent auxin biosynthesis in Arabidopsis. Satoko Sugawara, et al. Proc Natl Acad Sci U S A. 2009 Mar 31;106(13):5430-5435. PMC2664063, F1

Proposed IAA biosynthetic pathway in plants. (A) Previously proposed IAA biosynthetic pathway. The YUC and CYP79B pathways that lead to IAOx synthesis are illustrated by blue and red arrows, respectively. (B) The IAA biosynthetic pathway proposed in this study. Each number indicates a proposed pathway for biosynthesis of IAA from TRP. The bold arrows indicate novel pathways converting IAOx to IAA. Dotted square indicates the IAOx metabolic pathway in Arabidopsis. The IAOx-dependent IAA biosynthetic pathway is shown in the gray squares. Cloned genes that potentially encode enzymes for IAA, CL, and IG biosyntheses are shown in italics.

Possible Homo sapiens genes, matched automatically to the figure's text: TAM, STIM1, MED23, ABCC9, IGKV2D-18, OLFM1, COL25A1
